Thiamine diphosphate biosynthesis in Teredinibacter turnerae (strain ATCC 39867 / T7901)

Class: Cofactor biosynthesis

Member: Phosphomethylpyrimidine synthase, gene thiC (TERTU_3924), UniProt C5BTK7, EC 4.1.99.17
  5-amino-1-(5-phospho-beta-D-ribosyl)imidazole + S-adenosyl-L-methionine = 4-amino-2-methyl-5-(phosphooxymethyl)pyrimidine + CO + 5'-deoxyadenosine + formate + L-methionine + 3 H(+) [RHEA:24840]
  Cofactors: [4Fe-4S] cluster
  Evidence for the pathway: by sequence model
